Organism: Brucella abortus biovar 1 (strain 9-941)

Sub-pathway: CO(2) and NH(3) from urea (urease route)
Step 1 of 1: Urease subunit gamma 1, gene ureA1 (BruAb1_0294), UniProt P0C121, EC 3.5.1.5
  urea + 2 H2O + H(+) = hydrogencarbonate + 2 NH4(+) [RHEA:20557]
  Location: Cytoplasm
  Evidence for the pathway: by sequence model
Step 1 of 1: Urease subunit gamma 2, gene ureA2 (BruAb1_1353), UniProt Q57CF0, EC 3.5.1.5
  urea + 2 H2O + H(+) = hydrogencarbonate + 2 NH4(+) [RHEA:20557]
  Location: Cytoplasm
  Evidence for the pathway: by sequence model
Step 1 of 1: Urease subunit beta 1, gene ureB1 (BruAb1_0295), UniProt P0C1D5, EC 3.5.1.5
  urea + 2 H2O + H(+) = hydrogencarbonate + 2 NH4(+) [RHEA:20557]
  Location: Cytoplasm
  Evidence for the pathway: by sequence model
Step 1 of 1: Urease subunit beta 2, gene ureB2 (BruAb1_1354), UniProt Q57CE9, EC 3.5.1.5
  urea + 2 H2O + H(+) = hydrogencarbonate + 2 NH4(+) [RHEA:20557]
  Location: Cytoplasm
  Evidence for the pathway: by sequence model
Step 1 of 1: Urease subunit alpha 1, gene ureC1 (BruAb1_0296), UniProt Q93T81, EC 3.5.1.5
  urea + 2 H2O + H(+) = hydrogencarbonate + 2 NH4(+) [RHEA:20557]
  Cofactors: Ni cation
  Location: Cytoplasm
  Evidence for the pathway: by sequence model
Step 1 of 1: Urease subunit alpha 2, gene ureC2 (BruAb1_1355), UniProt Q57CE8, EC 3.5.1.5
  urea + 2 H2O + H(+) = hydrogencarbonate + 2 NH4(+) [RHEA:20557]
  Cofactors: Ni cation
  Location: Cytoplasm
  Evidence for the pathway: by sequence model

Pathway: urea degradation (nitrogen metabolism) in Brucella abortus biovar 1 (strain 9-941).
